Causal activity model. Organism: Saccharomyces cerevisiae S288C.

1. alpha,alpha-trehalase activity, enabled by ATH1 [mutant phenotype: PMID 7502577]
   part of: trehalose transport [PMID 19016884]

Gene products: ATH1

Model: Acid trehalase is involved in intracellular trehalose mobilization